Pathway: protoporphyrin-IX biosynthesis
Organism: Burkholderia cenocepacia (strain ATCC BAA-245 / DSM 16553 / LMG 16656 / NCTC 13227 / J2315 / CF5610) (Burkholderia cepacia (strain J2315))

Class: Porphyrin-containing compound metabolism

Sub-pathway: 5-aminolevulinate from L-glutamyl-tRNA(Glu)
Step 1 of 2: Glutamyl-tRNA reductase, gene hemA (BceJ2315_03760), UniProt B4E6U7, EC 1.2.1.70
  (S)-4-amino-5-oxopentanoate + tRNA(Glu) + NADP(+) = L-glutamyl-tRNA(Glu) + NADPH + H(+) [RHEA:12344]
  Evidence for the pathway: by sequence model
Step 2 of 2: Glutamate-1-semialdehyde 2,1-aminomutase, gene hemL (BceJ2315_29950), UniProt B4EBT3, EC 5.4.3.8
  (S)-4-amino-5-oxopentanoate = 5-aminolevulinate [RHEA:14265]
  Cofactors: pyridoxal 5'-phosphate
  Location: Cytoplasm
  Evidence for the pathway: by sequence model

Sub-pathway: coproporphyrinogen-III from 5-aminolevulinate
Step 2 of 4: Porphobilinogen deaminase, gene hemC (BceJ2315_25700), UniProt B4E8C4, EC 2.5.1.61
  4 porphobilinogen + H2O = hydroxymethylbilane + 4 NH4(+) [RHEA:13185]
  Cofactors: dipyrromethane
  Function: Tetrapolymerization of the monopyrrole PBG into the hydroxymethylbilane pre-uroporphyrinogen in several discrete steps.
  Evidence for the pathway: by sequence model
Step 4 of 4: Uroporphyrinogen decarboxylase, gene hemE (BceJ2315_00400), UniProt B4EEZ3, EC 4.1.1.37
  uroporphyrinogen III + 4 H(+) = coproporphyrinogen III + 4 CO2 [RHEA:19865]
  Location: Cytoplasm
  Evidence for the pathway: by sequence model

Sub-pathway: protoporphyrinogen-IX from coproporphyrinogen-III (O2 route)
Step 1 of 1: Oxygen-dependent coproporphyrinogen-III oxidase, gene hemF (BceJ2315_23500), UniProt B4E5R8, EC 1.3.3.3
  coproporphyrinogen III + O2 + 2 H(+) = protoporphyrinogen IX + 2 CO2 + 2 H2O [RHEA:18257]
  Cofactors: a divalent metal cation
  Location: Cytoplasm
  Function: Involved in the heme biosynthesis. Catalyzes the aerobic oxidative decarboxylation of propionate groups of rings A and B of coproporphyrinogen-III to yield the vinyl groups in protoporphyrinogen-IX.
  Evidence for the pathway: by sequence model
